Reaction: H2O + L-Cystathionine <-> L-Cysteine + NH3 + 2-Oxobutyrate (SABIO-RK)
Pathways: Biosynthesis of amino acids; Biosynthesis of secondary metabolites; Cysteine and methionine metabolism; Glycine, Serine and Threonine metabolism; Metabolic pathways; Nitrogen metabolism
KEGG Reaction: R01001
MetaNetX Reaction: MNXR97012
Rhea Reaction: 14006
MetaCyc Reaction: RXN-15130

Bacillus subtilis: cystathionine gamma-lyase (EC 4.4.1.1), mccB (O05394). Source: Conversion of methionine to cysteine in Bacillus subtilis and its regulation (PMID 17056751).
  - L-Cystathionine + H2O => L-Cysteine + NH3 + 2-Oxobutyrate; cofactor Pyridoxal phosphate; rate law Michaelis-Menten; recombinant; pH 9, 30 °C; Km(L-Cystathionine) 0.003 M, Vmax 3.333e-05 mol s^-1 g^-1, concentration(L-Cystathionine) 0.0002 to 0.01 M, concentration(Pyridoxal phosphate) 2e-05 M
Homo sapiens: cystathionine gamma-lyase (EC 4.4.1.1), CTH (P32929). Source: Kinetics and inhibition of recombinant human cystathionine gamma-lyase. Toward the rational control of transsulfuration (PMID 10212249).
  - L-Cystathionine + H2O => NH3 + 2-Oxobutyrate + L-Cysteine; tissue Hep-G2 cell; rate law Michaelis-Menten; recombinant; pH 8.2, 30 °C; concentration(unknown compound) 30 mg/ml, concentration(L-Cystathionine) 3e-05 to 0.0003 M, Vmax 6.667e-06 mol s^-1 g^-1, Km(L-Cystathionine) 0.0008 M
  - L-Cystathionine + H2O => 2-Oxobutyrate + NH3 + L-Cysteine; tissue Hep-G2 cell; rate law Michaelis-Menten; recombinant; pH 8.2, 30 °C; concentration(unknown compound) 30 mg/ml, Vmax 4.167e-05 mol s^-1 g^-1, Vmax/Km(L-Cystathionine) 0.08333 l g^-1 s^-1, kcat 1.9 s^-1, Km(L-Cystathionine) 0.0005 M, concentration(L-Cystathionine) 3e-05 to 0.0003 M
  - H2O + L-Cystathionine => NH3 + L-Cysteine + 2-Oxobutyrate; tissue Hep-G2 cell; inhibited by Aminoethoxyvinylglycine; rate law Inhibition; recombinant; pH 8.2, 30 °C; rate const. 0.0034 s^-1, concentration(unknown compound) 3.4e-08 M, concentration(Aminoethoxyvinylglycine) 1e-07 to 0.0004 M, Km(L-Cystathionine) 0.0005 M, rate const. 324 M^-1 s^-1, concentration(L-Cystathionine) 0.0025 M, Ki(Aminoethoxyvinylglycine) 1.05e-05 M
  - L-Cystathionine + H2O => L-Cysteine + 2-Oxobutyrate + NH3; tissue Hep-G2 cell; inhibited by beta,beta,beta-Trifluoroalanine; rate law Irreversible inactivation; recombinant; pH 8.2, 37 °C; concentration(beta,beta,beta-Trifluoroalanine) 0.0001 to 0.0005 M, kinact 0.00045 s^-1, concentration(unknown compound) 1.6e-05 M, concentration(L-Cystathionine) 0.0025 M, Ki(beta,beta,beta-Trifluoroalanine) 0.00027 M
Homo sapiens: cystathionine gamma-lyase (EC 4.4.1.1), CTH (P32929). Source: Kinetic properties of polymorphic variants and pathogenic mutants in human cystathionine gamma-lyase (PMID 18476726).
  - H2O + L-Cystathionine => L-Cysteine + NH3 + 2-Oxobutyrate; recombinant; pH 8.2, 37 °C; Vmax 3.833e-05 ± 3.333e-06 mol s^-1 g^-1, concentration(unknown compound) 0.03 mg/ml, concentration(L-Cystathionine) 3e-05 to 0.003 M, kcat 1.7 ± 0.2 s^-1, kcat/Km(L-Cystathionine) 4200 M^-1 s^-1, Km(L-Cystathionine) 0.0004 ± 0.0001 M
  - H2O + L-Cystathionine => NH3 + L-Cysteine + 2-Oxobutyrate; recombinant; pH 8.2, 37 °C; concentration(L-Cystathionine) 3e-05 to 0.003 M, kcat 1.9 ± 0.08 s^-1, Km(L-Cystathionine) 0.0006 ± 0.0001 M, kcat/Km(L-Cystathionine) 3200 M^-1 s^-1, Vmax 4.333e-05 ± 1.667e-06 mol s^-1 g^-1, concentration(unknown compound) 0.03 mg/ml
  - L-Cystathionine + H2O => L-Cysteine + NH3 + 2-Oxobutyrate
  - L-Cystathionine + H2O => 2-Oxobutyrate + NH3 + L-Cysteine
Homo sapiens: cystathionine gamma-lyase (EC 4.4.1.1), CTH (P32929). Source: H2S biogenesis by human cystathionine gamma-lyase leads to the novel sulfur metabolites lanthionine and homolanthionine and is responsive to the grade of hyperhomocysteinemia (PMID 19261609).
  - L-Cystathionine + H2O => 2-Oxobutyrate + L-Cysteine + NH3; rate law Michaelis-Menten; recombinant; pH 7.4, 37 °C; kcat/Km(L-Cystathionine) 8200 M^-1 s^-1, Km(L-Cystathionine) 0.00028 ± 3e-05 M, concentration(unknown compound) 0.02 mg/ml, concentration(L-Cystathionine) 5.6e-05 to 0.0084 M, Vmax 5.167e-05 ± 1.667e-06 mol s^-1 g^-1, kcat 2.3 s^-1
Mus musculus: cystathionine gamma-lyase (EC 4.4.1.1), Cth (Q8VCN5). Source: Purification and subunit structure of mouse liver cystathionase (PMID 629532).
  - L-Cystathionine + H2O => 2-Oxobutyrate + L-Cysteine + NH3; tissue liver; rate law Michaelis-Menten; pH 8.1, 37 °C; concentration(L-Cystathionine) 0 to 0.005 M, Vmax 0.01389 mol s^-1 g^-1, Km(L-Cystathionine) 0.001 M